Curated chemical-gene interactions, Comparative Toxicogenomics Database
Organism: Rattus norvegicus

The compound results in decreased activity of:
- Sord (PMID 2465932)

Effects on cell and tissue processes:
- the compound results in increased eosinophil activation, in Kidney Tubules (PMID 2465932)

Compound: 1,4-dithiane (MeSH C060568)
